Polr3g (MGI:MGI:1914736)
GO-CAM causal activity model. Organism: Mus musculus.

Annotated activities:
- Polr3g has chromatin binding; occurs in liver; occurs in nucleus [direct assay: PMID 24107381]
- Polr3g has chromatin binding [sequence orthology: GO_REF:0000008]
- Polr3g acts causally upstream of or within cell population proliferation (occurs in liver; acts on population of hepatocyte) [expression pattern: PMID 24107381]
- Polr3g acts causally upstream of or within cell population proliferation [sequence orthology: GO_REF:0000008]
Other statements:
- Polr3g (part of RNA polymerase III complex) [sequence orthology: GO_REF:0000008]